dimethyl-4,4'-dimethoxy-5,6,5',6'-dimethylene dioxybiphenyl-2,2'-dicarboxylate
Homo sapiens, Comparative Toxicogenomics Database, MeSH C510843

Dimethyl-4,4'-dimethoxy-5,6,5',6'-dimethylene dioxybiphenyl-2,2'-dicarboxylate results in decreased expression of protein:
- ABCB1 (PMID 16937080)

Interactions in context:
- [Doxorubicin co-treated with [dimethyl-4,4'-dimethoxy-5,6,5',6'-dimethylene dioxybiphenyl-2,2'-dicarboxylate co-treated with CASP3 protein]] results in increased activity of CASP3 protein (PMID 16937080)
